D-alanine ligase

Organism: Escherichia coli K-12

Subunits:
D-alanine--D-alanine ligase B (ddlB, UniProt P07862), EC 6.3.2.4. Involved in ATP binding. Cell wall formation.
D-alanine--D-alanine ligase A (ddlA, UniProt P0A6J8), EC 6.3.2.4. Involved in ATP binding. Cell wall formation.

Reactions catalysed:
2 D-Alanine + Adenosine triphosphate => D-Alanyl-D-alanine + Adenosine diphosphate + Phosphate

Reactions it takes part in:
(ddl) D-alanine-D-alanine ligase B => D-alanine ligase